MKH2-7 (cpd23255) in ModelSEED biochemistry

formula C46H66O2, charge 0, mass 650.0; SMILES CC(C)=CCC/C(C)=C/CC/C(C)=C/CC/C(C)=C/CC/C(C)=C/CC/C(C)=C/CC/C(C)=C/Cc1c(C)c(O)c2ccccc2c1O; InChIKey VFGNPJRRTKMYKN-LJWNYQGCSA-N

Synonyms: 2-[(2E,6E,10E,14E,18E,22E)-3,7,11,15,19,23,27-heptamethyloctacosa-2,6,10,14,18,22,26-heptaen-1-yl]-3-methylnaphthalene-1,4-diol; Menaquinol 7; menaquinol(7); menaquinol-7

MetaCyc CPD-12125; ChEBI 64834; BiGG mql7

Formed in:
- S-Adenosyl-L-methionine + DMKH2-7 <=> S-Adenosyl-homocysteine + H+ + MKH2-7 (rxn22187, EC 2.1.1.163)
- NADPH + H+ + Menaquinone 7 <=> NADP + MKH2-7 (rxn36811, EC 1.6.5.2)
- NADH + H+ + Menaquinone 7 <=> NAD + MKH2-7 (rxn36889, EC 1.6.5.2)
Consumed in:
- Acceptor + MKH2-7 <=> Menaquinone 7 + Donor-H2 (rxn21442)
- 2 H+ [inside] + Manganese(IV) oxide [inside] + MKH2-7 [outside] <=> 2 H2O [inside] + Mn2+ [inside] + Menaquinone 7 [outside] (rxn30551)
- Fumarate + MKH2-7 => Succinate + Menaquinone 7 (rxn50248)